MNXR150785: 11-oxo-beta-amyrin,[reduced NADPH---hemoprotein reductase]:oxygen oxidoreductase (30-hydroxylating)

Reaction: 11-oxo-beta-amyrin (MNXM1371460) + [Reduced NADPH---hemoprotein reductase] (MNXM728239) + O2 (MNXM735438) = [Oxidized NADPH---hemoprotein reductase] (MNXM729103) + 30-hydroxy-11-oxo-beta-amyrin (MNXM734948) + H2O (WATER)
Not balanced or not checked.
Compounds:
- 11-oxo-beta-amyrin (MNXM1371460; chebi:63184), C30H48O2, charge 0, SMILES CC1(C)CC[C@]2(C)CC[C@]3(C)C(=CC(=O)[C@@H]4[C@@]5(C)CC[C@H](O)C(C)(C)[C@@H]5CC[C@]43C)[C@@H]2C1
- [Reduced NADPH---hemoprotein reductase] (MNXM728239; keggC:C03024)
- O2 (MNXM735438; chebi:15379), O2, charge 0, SMILES O=O
- [Oxidized NADPH---hemoprotein reductase] (MNXM729103; keggC:C03161)
- 30-hydroxy-11-oxo-beta-amyrin (MNXM734948; chebi:71576), C30H48O3, charge 0, SMILES CC1(C)[C@@H](O)CC[C@]2(C)[C@H]3C(=O)C=C4[C@@H]5C[C@@](C)(CO)CC[C@]5(C)CC[C@@]4(C)[C@]3(C)CC[C@@H]12
- H2O (WATER; mnx:WATER), H2O, charge 0, SMILES [H]O[H]
EC numbers: 1.14.14.115 (11-oxo-beta-amyrin 30-oxidase)

The same reaction in each source database:
- KEGG R10313 (11-oxo-beta-amyrin,[reduced NADPH---hemoprotein reductase]:oxygen oxidoreductase (30-hydroxylating)): 11-Oxo-beta-amyrin + Oxygen + [Reduced NADPH---hemoprotein reductase] <=> 30-Hydroxy-11-oxo-beta-amyrin + [Oxidized NADPH---hemoprotein reductase] + H2O
